MNXR117888: unspecific monooxygenase

Reaction: D-mannose (MNXM1364107) + an oxidized flavin (MNXM729100) + H2O (WATER) = 1,5-anhydro-D-mannitol (MNXM3777) + a reduced flavin (MNXM728238) + O2 (MNXM735438)
Not balanced or not checked.
Compounds:
- D-mannose (MNXM1364107; chebi:4208), C6H12O6, charge 0, SMILES OC[C@H]1OC(O)[C@@H](O)[C@@H](O)[C@@H]1O
- an oxidized flavin (MNXM729100; chebi:60531), C12H8N4O2*, charge -1, SMILES [*]N1C2=CC(C)=C(C)C=C2N=C2C(=O)[N-]C(=O)N=C21
- H2O (WATER; mnx:WATER), H2O, charge 0, SMILES [H]O[H]
- 1,5-anhydro-D-mannitol (MNXM3777; chebi:49182), C6H12O5, charge 0, SMILES OC[C@H]1OC[C@@H](O)[C@@H](O)[C@@H]1O
- a reduced flavin (MNXM728238; chebi:62787), C12H11N4O2*, charge 0, SMILES [*]N1C2=CC(C)=C(C)C=C2NC2=C1NC(=O)NC2=O
- O2 (MNXM735438; chebi:15379), O2, charge 0, SMILES O=O
EC numbers: 1.14.14.1 (unspecific monooxygenase)

The same reaction in each source database:
- MetaCyc RXN-13064: 1,5-anhydro-D-mannitol + a reduced [NADPH-hemoprotein reductase] + dioxygen => D-mannopyranose + an oxidized [NADPH-hemoprotein reductase] + H2O
